MNXR175200: ATP phosphohydrolase (fatty-acyl-CoA-transporting)

Reaction: H(+) [side 1] + ADP [side 1] + Fatty-Acyl-CoA [side 2] + phosphate [side 1] = ATP [side 1] + Fatty-Acyl-CoA [side 1] + H2O [side 1]
Mass and charge balanced. Transport between compartments.
EC numbers: 3.6.3.47 (Transferred entry: 7.6.2.4)

The same reaction in each source database:
- ModelSEED rxn18899 (ATP phosphohydrolase (fatty-acyl-CoA-transporting); 3.6.3.47-RXN.cx; fatty-acyl-CoA-transporting ATPase): H2O [inside] + ATP [inside] + Fatty-Acyl-CoA [inside] = ADP [inside] + Phosphate [inside] + H+ [inside] + Fatty-Acyl-CoA [outside]
- ModelSEED rxn27592 (ATP phosphohydrolase (fatty-acyl-CoA-transporting); 3.6.3.47-RXN.ce; fatty-acyl-CoA-transporting ATPase): H2O [inside] + ATP [inside] + Fatty-Acyl-CoA [inside] = ADP [inside] + Phosphate [inside] + H+ [outside] + Fatty-Acyl-CoA [outside]
